Candidate Homo sapiens genes, from OCR of the figure and alias matching: TRAF2, TRAF1, JUNB

Caption: CD30 mediates its effects through a number of diverse signaling pathways, which in concert confer a survival benefit to the cells on which CD30 is upregulated. Stimulation of the CD30 molecule results in trimerization and signal mediation through tumor necrosis factor receptor-associated proteins (TRAF), in particular TRAF2, but also TRAF1 and TRAF5, to stimulate the nuclear factor-kappa B (NFkB) pathway. In addition to this, CD30 ligation also signals through the mitogen-activated protein kinase (MAPK) pathways, including ERK1 and ERK2, which have diverse anti-apoptotic and pro-survival benefits in the neoplastic cell. There appears to be a positive feedback loop between the MAPK/ERK pathway and the nuclear transcription factor JunB, which not only contributes to cell survival, but also upregulates CD30 expression.
Paper: Understanding CD30 biology and therapeutic targeting: a historical perspective providing insight into future directions. C A van der Weyden, et al. Blood Cancer J. 2017 Sep;7(9):e603. PMC5709754, F1
Pathway figure: CD30 mediates its effects through a number of diverse signaling pathways, which in concert confer a survival benefit to the cells on which CD30 is upregulated
